Pathway: UMP biosynthesis via de novo pathway
Organism: Caulobacter vibrioides (strain NA1000 / CB15N) (Caulobacter crescentus)

Class: Pyrimidine metabolism

Sub-pathway: UMP from orotate
Step 1 of 2: Orotate phosphoribosyltransferase, gene pyrE (CCNA_01624), UniProt B8H621, EC 2.4.2.10
  orotidine 5'-phosphate + diphosphate = orotate + 5-phospho-alpha-D-ribose 1-diphosphate [RHEA:10380]
  Cofactors: Mg(2+)
  Function: Catalyzes the transfer of a ribosyl phosphate group from 5-phosphoribose 1-diphosphate to orotate, leading to the formation of orotidine monophosphate (OMP).
  Evidence for the pathway: by sequence model
Step 2 of 2: Orotidine 5'-phosphate decarboxylase, gene pyrF (CCNA_00104), UniProt B8GXJ5, EC 4.1.1.23
  orotidine 5'-phosphate + H(+) = UMP + CO2 [RHEA:11596]
  Function: Catalyzes the decarboxylation of orotidine 5'-monophosphate (OMP) to uridine 5'-monophosphate (UMP).
  Evidence for the pathway: by sequence model
